Extravasation of Diagnostic and Therapeutic Materials
Organism: Homo sapiens
Source: DisGeNet, disease

Members (6):
AMN, BDKRB2, IL1RN, KNG1, NR1H4, TAC1